ZIM17 (SGD:S000005254)
Organism: Saccharomyces cerevisiae S288C
Type: Gene Ontology causal activity model

Annotated activities:
- ZIM17 acts in protein stabilization [PMID 16460754]
- ZIM17 acts in mitochondrion organization [PMID 15719019]
- ZIM17 acts in protein import into mitochondrial matrix [PMID 15383543]
- ZIM17 acts in response to unfolded protein [PMID 15992824]
- ZIM17 acts in protein folding [PMID 15719019]
- ZIM17 has protein-folding chaperone binding [PMID 15719019]
- ZIM17 has zinc ion binding [PMID 30358795]
Other statements:
- ZIM17 (located in mitochondrial matrix) [PMID 15383543]
- ZIM17 (located in mitochondrion) [PMID 24769239]